Organism: Candida glabrata CBS138
Source: YEASTRACT+
Targets: 2 genes: 1 with DNA binding evidence, 2 with expression evidence, 1 with both
Sign: positive means that the factor raises the gene's expression

lacZ - wt vs mutant promoter sequence (direct evidence; PMID 22727373). Strain CBS138. Condition: Low CO2 concentration. Genes positively regulated (1):
NCE103

RT-PCR - wt vs TF mutant (indirect evidence; PMID 22426249). Strain CBS138. Condition: Control. Genes negatively regulated (1):
EPA6

Western blot - wt vs TF mutant (indirect evidence; PMID 22727373). Strain CBS138. Condition: Low CO2 concentration. Genes positively regulated (1):
NCE103

RT-PCR - wt vs TF mutant (indirect evidence; PMID 28143980). Strain ATCC2001. Condition: Growth at 37.C in low CO2 conditions. Genes positively regulated (1):
NCE103

Regulon: CST6 regulon
Systematic name: CAGL0I05170g
